Ortholog: microRNA 182
KEGG ortholog K17014
Symbol: MIR182

[Genes in model organisms]
Homo sapiens (human): MIR182
Rattus norvegicus (rat): Mir182
